EC 2.7.7.23: UDP-N-acetylglucosamine diphosphorylase (part 1 of 2)

Reaction catalysed:
- N-acetyl-alpha-D-glucosamine 1-phosphate + UTP + H(+) = UDP-N-acetyl-alpha-D-glucosamine + diphosphate
Other names: N-acetylglucosamine-1-phosphate uridyltransferase; UDP-N-acetylglucosamine pyrophosphorylase
Comments:
- Part of the pathway for acetamido sugar biosynthesis in bacteria and archaea.
- The enzyme from several bacteria (e.g., Escherichia coli, Bacillus subtilis and Haemophilus influenzae) has been shown to be bifunctional and also to possess the activity of EC 2.3.1.157.
- The enzyme from plants and animals is also active toward N-acetyl-alpha-D-galactosamine 1-phosphate (cf. EC 2.7.7.83), while the bacterial enzyme shows low activity toward that substrate.
Class: Transferases (EC 2.-.-.-) > Transferring phosphorus-containing groups (EC 2.7.-.-) > Nucleotidyltransferases (EC 2.7.7.-)
Rhea reactions: N-acetyl-alpha-D-glucosamine 1-phosphate + UTP + H(+) = UDP-N-acetyl-alpha-D-glucosamine + diphosphate (RHEA:13509)
Cofactors recorded on its proteins: Mg(2+) (598), Co(2+) (3), Mn(2+) (3), Ca(2+) (1)
Pathways recorded on its proteins:
- Nucleotide-sugar biosynthesis; UDP-N-acetyl-alpha-D-glucosamine biosynthesis; UDP-N-acetyl-alpha-D-glucosamine from N-acetyl-alpha-D-glucosamine 1-phosphate (614)
- Nucleotide-sugar biosynthesis; UDP-N-acetyl-alpha-D-glucosamine biosynthesis; N-acetyl-alpha-D-glucosamine 1-phosphate from alpha-D-glucosamine 6-phosphate (route II) (603)
- Bacterial outer membrane biogenesis; LPS lipid A biosynthesis (596)

Swiss-Prot proteins (614 in 613 organisms):
- Acanthamoeba polyphaga mimivirus (APMV): MIMI_R689 (Q5UNV4)
- Acaryochloris marina (strain MBIC 11017): glmU (B0C3K5)
- Acetivibrio thermocellus (strain ATCC 27405 / DSM 1237 / JCM 9322 / NBRC 103400 / NCIMB 10682 / NRRL B-4536 / VPI 7372) (Clostridium thermocellum): glmU (A3DIP9)
- Acholeplasma laidlawii (strain PG-8A): glmU (A9NH16)
- Acidiphilium cryptum (strain JF-5): glmU (A5G0T8)
- Acidithiobacillus ferrooxidans (strain ATCC 23270 / DSM 14882 / CIP 104768 / NCIMB 8455) (Ferrobacillus ferrooxidans (strain ATCC 23270)): glmU (B7JB82)
- Acidithiobacillus ferrooxidans (strain ATCC 53993 / BNL-5-31) (Leptospirillum ferrooxidans (ATCC 53993)): glmU (B5ER40)
- Acidovorax ebreus (strain TPSY) (Diaphorobacter sp. (strain TPSY)): glmU (B9MD63)
- Acidovorax sp. (strain JS42): glmU (A1W3Q7)
- Acinetobacter baumannii (strain ACICU): glmU (B2I2B5)
- Acinetobacter baumannii (strain AYE): glmU (B0V9X1)
- Acinetobacter baumannii (strain SDF): glmU (B0VPT6)
- Acinetobacter baylyi (strain ATCC 33305 / BD413 / ADP1): glmU (Q6F6U9)
- Actinobacillus pleuropneumoniae serotype 3 (strain JL03): glmU (B0BUE6)
- Actinobacillus pleuropneumoniae serotype 5b (strain L20): glmU (A3MZV4)
- Actinobacillus pleuropneumoniae serotype 7 (strain AP76): glmU (B3H116)
- Actinobacillus succinogenes (strain ATCC 55618 / DSM 22257 / CCUG 43843 / 130Z): glmU (A6VLS5)
- Aeromonas hydrophila subsp. hydrophila (strain ATCC 7966 / DSM 30187 / BCRC 13018 / CCUG 14551 / JCM 1027 / KCTC 2358 / NCIMB 9240 / NCTC 8049): glmU (A0KQX6)
- Afipia carboxidovorans (strain ATCC 49405 / DSM 1227 / KCTC 32145 / OM5) (Oligotropha carboxidovorans): glmU (B6JFB2)
- Agrobacterium fabrum (strain C58 / ATCC 33970) (Agrobacterium tumefaciens (strain C58)): glmU (Q8UEH0)
- Albidiferax ferrireducens (strain ATCC BAA-621 / DSM 15236 / T118) (Rhodoferax ferrireducens): glmU (Q21ZH9)
- Alcanivorax borkumensis (strain ATCC 700651 / DSM 11573 / NCIMB 13689 / SK2): glmU (Q0VKX6)
- Aliarcobacter butzleri (strain RM4018) (Arcobacter butzleri): glmU (A8EWU5)
- Aliivibrio fischeri (strain ATCC 700601 / ES114) (Vibrio fischeri): glmU (Q5E1N9)
- Aliivibrio fischeri (strain MJ11) (Vibrio fischeri): glmU (B5FCY9)
- Aliivibrio salmonicida (strain LFI1238) (Vibrio salmonicida (strain LFI1238)): glmU (B6EHG2)
- Alkalilimnicola ehrlichii (strain ATCC BAA-1101 / DSM 17681 / MLHE-1): glmU (Q0A4N0)
- Alkaliphilus metalliredigens (strain QYMF): glmU (A6TJM5)
- Alkaliphilus oremlandii (strain OhILAs) (Clostridium oremlandii (strain OhILAs)): glmU (A8MK45)
- Alteromonas mediterranea (strain DSM 17117 / CIP 110805 / LMG 28347 / Deep ecotype): glmU (B4S0Y2)
- Anaeromyxobacter dehalogenans (strain 2CP-C): glmU (Q2IGL4)
- Anaeromyxobacter dehalogenans (strain ATCC BAA-258 / DSM 21875 / 2CP-1): glmU (B8J9N1)
- Anaeromyxobacter sp. (strain Fw109-5): glmU (A7H7I2)
- Anaeromyxobacter sp. (strain K): glmU (B4UGJ1)
- Anaplasma marginale (strain Florida): glmU (B9KHH2)
- Anaplasma marginale (strain St. Maries): glmU (Q5PBV0)
- Aquifex aeolicus (strain VF5): glmU (O66863)
- Arabidopsis thaliana (Mouse-ear cress): GLCNAC1PUT1 (Q940S3), GLCNAC1PUT2 (O64765)
- Aromatoleum aromaticum (strain DSM 19018 / LMG 30748 / EbN1) (Azoarcus sp. (strain EbN1)): glmU (Q5P5P9)
- Azoarcus olearius: glmU (A1KBP7)
- Azorhizobium caulinodans (strain ATCC 43989 / DSM 5975 / JCM 20966 / LMG 6465 / NBRC 14845 / NCIMB 13405 / ORS 571): glmU (A8I4D4)
- Azotobacter vinelandii (strain DJ / ATCC BAA-1303): glmU (C1DMJ0)
- Bacillus anthracis: glmU (Q81VZ1)
- Bacillus anthracis (strain A0248): glmU (C3P9J5)
- Bacillus anthracis (strain CDC 684 / NRRL 3495): glmU (C3LJ22)
- Bacillus caldolyticus: glmU (P42817)
- Bacillus cereus (strain 03BB102): glmU (C1ESX9)
- Bacillus cereus (strain AH187): glmU (B7HPW0)
- Bacillus cereus (strain AH820): glmU (B7JK56)
- Bacillus cereus (strain ATCC 10987 / NRS 248): glmU (Q73FF9)
- Bacillus cereus (strain ATCC 14579 / DSM 31 / CCUG 7414 / JCM 2152 / NBRC 15305 / NCIMB 9373 / NCTC 2599 / NRRL B-3711): glmU (Q81J98)
- Bacillus cereus (strain B4264): glmU (B7HIL7)
- Bacillus cereus (strain G9842): glmU (B7ISV9)
- Bacillus cereus (strain Q1): glmU (B9IZD2)
- Bacillus cereus (strain ZK / E33L): glmU (Q63HI4)
- Bacillus cytotoxicus (strain DSM 22905 / CIP 110041 / 391-98 / NVH 391-98): glmU (A7GJW1)
- Bacillus licheniformis (strain ATCC 14580 / DSM 13 / JCM 2505 / CCUG 7422 / NBRC 12200 / NCIMB 9375 / NCTC 10341 / NRRL NRS-1264 / Gibson 46): glmU (Q65PH1)
- Bacillus mycoides (strain KBAB4) (Bacillus weihenstephanensis): glmU (A9VN62)
- Bacillus subtilis (strain 168): glmU (P14192)
- Bacillus thuringiensis (strain Al Hakam): glmU (A0R8C1)
- Bacillus thuringiensis subsp. konkukian (strain 97-27): glmU (Q6HPW8)
- Bacillus velezensis (strain DSM 23117 / BGSC 10A6 / LMG 26770 / FZB42) (Bacillus amyloliquefaciens subsp. plantarum): glmU (A7Z0H3)
- Bartonella bacilliformis (strain ATCC 35685 / KC583 / Herrer 020/F12,63): glmU (A1USU8)
- Bartonella henselae (strain ATCC 49882 / DSM 28221 / CCUG 30454 / Houston 1) (Rochalimaea henselae): glmU (Q6G321)
- Bartonella quintana (strain Toulouse) (Rochalimaea quintana): glmU (Q6FZH5)
- Bartonella tribocorum (strain DSM 28219 / CCUG 45778 / CIP 105476 / IBS 506): glmU (A9IVJ6)
- Baumannia cicadellinicola subsp. Homalodisca coagulata: glmU (Q1LTV6)
- Bdellovibrio bacteriovorus (strain ATCC 15356 / DSM 50701 / NCIMB 9529 / HD100): glmU (Q6MHV9)
- Bifidobacterium adolescentis (strain ATCC 15703 / DSM 20083 / NCTC 11814 / E194a): glmU (A1A1R9)
- Bifidobacterium animalis subsp. lactis (strain AD011): glmU (B8DU78)
- Bifidobacterium longum (strain DJO10A): glmU (B3DSP5)
- Bifidobacterium longum (strain NCC 2705): glmU (Q8G5P1)
- Bifidobacterium longum subsp. infantis (strain ATCC 15697 / DSM 20088 / JCM 1222 / NCTC 11817 / S12): glmU (B7GSX2)
- Blochmanniella floridana: glmU (Q7VQV4)
- Blochmanniella pennsylvanica (strain BPEN): glmU (Q494C1)
- Bordetella avium (strain 197N): glmU (Q2KTX5)
- Bordetella bronchiseptica (strain ATCC BAA-588 / NCTC 13252 / RB50) (Alcaligenes bronchisepticus): glmU (Q7WE21)
- Bordetella parapertussis (strain 12822 / ATCC BAA-587 / NCTC 13253): glmU (Q7W321)
- Bordetella pertussis (strain Tohama I / ATCC BAA-589 / NCTC 13251): glmU (Q7VT27)
- Bordetella petrii (strain ATCC BAA-461 / DSM 12804 / CCUG 43448 / CIP 107267 / Se-1111R): glmU (A9HWM1)
- Bradyrhizobium diazoefficiens (strain JCM 10833 / BCRC 13528 / IAM 13628 / NBRC 14792 / USDA 110): glmU (Q89LD7)
- Bradyrhizobium sp. (strain ORS 278): glmU (A4YUF4)
- Brevibacillus brevis (strain 47 / JCM 6285 / NBRC 100599): glmU (C0ZHD4)
- Brucella abortus (strain 2308): glmU (Q2YKK2)
- Brucella abortus (strain S19): glmU (B2SB72)
- Brucella abortus biovar 1 (strain 9-941): glmU (Q577Y2)
- Brucella anthropi (strain ATCC 49188 / DSM 6882 / CCUG 24695 / JCM 21032 / LMG 3331 / NBRC 15819 / NCTC 12168 / Alc 37) (Ochrobactrum anthropi): glmU (A6X546)
- Brucella canis (strain ATCC 23365 / NCTC 10854 / RM-666): glmU (A9MBM3)
- Brucella melitensis biotype 1 (strain ATCC 23456 / CCUG 17765 / NCTC 10094 / 16M): glmU (Q8YC48)
- Brucella melitensis biotype 2 (strain ATCC 23457): glmU (C0RLA4)
- Brucella suis (strain ATCC 23445 / NCTC 10510): glmU (A9WYQ2)
- Brucella suis biovar 1 (strain 1330): glmU (Q8FW78)
- Buchnera aphidicola subsp. Acyrthosiphon pisum (strain 5A): glmU (B8D8J0)
- Buchnera aphidicola subsp. Acyrthosiphon pisum (strain APS) (Acyrthosiphon pisum symbiotic bacterium): glmU (P57139)
- Buchnera aphidicola subsp. Acyrthosiphon pisum (strain Tuc7): glmU (B8D6U4)
- Buchnera aphidicola subsp. Baizongia pistaciae (strain Bp): glmU (Q89B26)
- Buchnera aphidicola subsp. Schizaphis graminum (strain Sg): glmU (Q8KA74)
- Burkholderia ambifaria (strain ATCC BAA-244 / DSM 16087 / CCUG 44356 / LMG 19182 / AMMD) (Burkholderia cepacia (strain AMMD)): glmU (Q0BB89)
- Burkholderia ambifaria (strain MC40-6): glmU (B1YP62)
- Burkholderia cenocepacia (strain ATCC BAA-245 / DSM 16553 / LMG 16656 / NCTC 13227 / J2315 / CF5610) (Burkholderia cepacia (strain J2315)): glmU (B4E935)
- Burkholderia cenocepacia (strain HI2424): glmU (A0KB52)
- Burkholderia lata (strain ATCC 17760 / DSM 23089 / LMG 22485 / NCIMB 9086 / R18194 / 383): glmU (Q39C92)
- Burkholderia mallei (strain ATCC 23344): glmU (Q62EP0)
- Burkholderia mallei (strain NCTC 10247): glmU (A3MND6)
- Burkholderia mallei (strain SAVP1): glmU (A1V7Z3)
- Burkholderia multivorans (strain ATCC 17616 / 249): glmU (A9AKB1)
- Burkholderia orbicola (strain AU 1054): glmU (Q1BSY8)
- Burkholderia orbicola (strain MC0-3): glmU (B1JZU8)
- Burkholderia pseudomallei (strain 1106a): glmU (A3NQK0)
- Burkholderia pseudomallei (strain 1710b): glmU (Q3JWX1)
- Burkholderia pseudomallei (strain 668): glmU (A3N4V7)
- Burkholderia pseudomallei (strain K96243): glmU (Q63Y75)
- Burkholderia thailandensis (strain ATCC 700388 / DSM 13276 / CCUG 48851 / CIP 106301 / E264): glmU (Q2T1V2)
- Burkholderia vietnamiensis (strain G4 / LMG 22486) (Burkholderia cepacia (strain R1808)): glmU (A4JIF7)
- Caenorhabditis elegans: C36A4.4 (Q18493)
- Caldanaerobacter subterraneus subsp. tengcongensis (strain DSM 15242 / JCM 11007 / NBRC 100824 / MB4) (Thermoanaerobacter tengcongensis): glmU (Q8R752)
- Caldicellulosiruptor saccharolyticus (strain ATCC 43494 / DSM 8903 / Tp8T 6331): glmU (A4XIS1)
- Campylobacter concisus (strain 13826): glmU (A7ZCS8)
- Campylobacter curvus (strain 525.92): glmU (A7GY50)
- Campylobacter fetus subsp. fetus (strain 82-40): glmU (A0RNZ5)
- Campylobacter hominis (strain ATCC BAA-381 / DSM 21671 / CCUG 45161 / LMG 19568 / NCTC 13146 / CH001A): glmU (A7I1Y8)
- Campylobacter jejuni (strain RM1221): glmU (Q5HUX5)
- Campylobacter jejuni subsp. doylei (strain ATCC BAA-1458 / RM4099 / 269.97): glmU (A7H432)
- Campylobacter jejuni subsp. jejuni serotype O:2 (strain ATCC 700819 / NCTC 11168): glmU (Q9PPA2)
- Campylobacter jejuni subsp. jejuni serotype O:23/36 (strain 81-176): glmU (A1VZG5)
- Campylobacter jejuni subsp. jejuni serotype O:6 (strain 81116 / NCTC 11828): glmU (A8FLN0)
- Campylobacter lari (strain RM2100 / D67 / ATCC BAA-1060): glmU (B9KCL5)
- Candida albicans (Yeast): UAP1 (O74933)
- Carboxydothermus hydrogenoformans (strain ATCC BAA-161 / DSM 6008 / Z-2901): glmU (Q3AFM0)
- Caulobacter vibrioides (strain ATCC 19089 / CIP 103742 / CB 15) (Caulobacter crescentus): glmU (Q9A5Z3)
- Caulobacter vibrioides (strain NA1000 / CB15N) (Caulobacter crescentus): glmU (B8GYT1)
- Cellvibrio japonicus (strain Ueda107) (Pseudomonas fluorescens subsp. cellulosa): glmU (B3PIS4)
- Cereibacter sphaeroides (strain ATCC 17023 / DSM 158 / JCM 6121 / CCUG 31486 / LMG 2827 / NBRC 12203 / NCIMB 8253 / ATH 2.4.1.) (Rhodobacter sphaeroides): glmU (Q3J3H0)
- Cereibacter sphaeroides (strain ATCC 17025 / ATH 2.4.3) (Rhodobacter sphaeroides): glmU (A4WU43)
- Chelativorans sp. (strain BNC1): glmU (Q11HG1)
- Chromobacterium violaceum (strain ATCC 12472 / DSM 30191 / JCM 1249 / CCUG 213 / NBRC 12614 / NCIMB 9131 / NCTC 9757 / MK): glmU (Q7MBG1)
- Chromohalobacter israelensis (strain ATCC BAA-138 / DSM 3043 / CIP 106854 / NCIMB 13768 / 1H11) (Chromohalobacter salexigens): glmU (Q1QSD2)
- Citrobacter koseri (strain ATCC BAA-895 / CDC 4225-83 / SGSC4696): glmU (A8ACN3)
- Clavibacter sepedonicus (Clavibacter michiganensis subsp. sepedonicus): glmU (B0RHI9)
- Clostridioides difficile (strain 630) (Peptoclostridium difficile): glmU (Q181B4)
- Clostridium acetobutylicum (strain ATCC 824 / DSM 792 / JCM 1419 / IAM 19013 / LMG 5710 / NBRC 13948 / NRRL B-527 / VKM B-1787 / 2291 / W): glmU (Q97E92)
- Clostridium beijerinckii (strain ATCC 51743 / NCIMB 8052) (Clostridium acetobutylicum): glmU (A6LPJ1)
- Clostridium botulinum (strain 657 / Type Ba4): glmU (C3KWA1)
- Clostridium botulinum (strain ATCC 19397 / Type A): glmU (A7FPK2)
- Clostridium botulinum (strain Alaska E43 / Type E3): glmU (B2UXS6)
- Clostridium botulinum (strain Eklund 17B / Type B): glmU (B2TI07)
- Clostridium botulinum (strain Hall / ATCC 3502 / NCTC 13319 / Type A): glmU (A5I7S0)
- Clostridium botulinum (strain Kyoto / Type A2): glmU (C1FNF1)
- Clostridium botulinum (strain Langeland / NCTC 10281 / Type F): glmU (A7GJD9)
- Clostridium botulinum (strain Loch Maree / Type A3): glmU (B1KTE7)
- Clostridium botulinum (strain Okra / Type B1): glmU (B1IH02)
- Clostridium kluyveri (strain ATCC 8527 / DSM 555 / NBRC 12016 / NCIMB 10680 / K1): glmU (A5N4I5)
- Clostridium kluyveri (strain NBRC 12016): glmU (B9DY47)
- Clostridium novyi (strain NT): glmU (A0PXK8)
- Clostridium perfringens (strain 13 / Type A): glmU (Q8XHJ3)
- Clostridium perfringens (strain ATCC 13124 / DSM 756 / JCM 1290 / NCIMB 6125 / NCTC 8237 / Type A): glmU (Q0TMG3)
- Clostridium perfringens (strain SM101 / Type A): glmU (Q0SQ61)
- Clostridium tetani (strain Massachusetts / E88): glmU (Q899I9)
- Colwellia psychrerythraea (strain 34H / ATCC BAA-681) (Vibrio psychroerythus): glmU (Q47UE0)
- Corynebacterium aurimucosum (strain ATCC 700975 / DSM 44827 / CIP 107346 / CN-1) (Corynebacterium nigricans): glmU (C3PF87)
- Corynebacterium diphtheriae (strain ATCC 700971 / NCTC 13129 / Biotype gravis): glmU (Q6NI74)
- Corynebacterium efficiens (strain DSM 44549 / YS-314 / AJ 12310 / JCM 11189 / NBRC 100395): glmU (Q8FQV1)
- Corynebacterium glutamicum (strain ATCC 13032 / DSM 20300 / JCM 1318 / BCRC 11384 / CCUG 27702 / LMG 3730 / NBRC 12168 / NCIMB 10025 / NRRL B-2784 / 534): glmU (Q8NRU8)
- Corynebacterium glutamicum (strain R): glmU (A4QCS3)
- Corynebacterium jeikeium (strain K411): glmU (Q4JU42)
- Coxiella burnetii (strain CbuG_Q212) (Coxiella burnetii (strain Q212)): glmU (B6J2E2)
- Coxiella burnetii (strain CbuK_Q154) (Coxiella burnetii (strain Q154)): glmU (B6J965)
- Coxiella burnetii (strain Dugway 5J108-111): glmU (A9KBF4)
- Coxiella burnetii (strain RSA 331 / Henzerling II): glmU (A9NBD3)
- Coxiella burnetii (strain RSA 493 / Nine Mile phase I): glmU (Q83AF3)
- Cronobacter sakazakii (strain ATCC BAA-894) (Enterobacter sakazakii): glmU (A7MMY0)
- Cupriavidus metallidurans (strain ATCC 43123 / DSM 2839 / NBRC 102507 / CH34) (Ralstonia metallidurans): glmU (Q1LS04)
- Cupriavidus necator (strain ATCC 17699 / DSM 428 / KCTC 22496 / NCIMB 10442 / H16 / Stanier 337) (Ralstonia eutropha): glmU (Q0KF07)
- Cupriavidus pinatubonensis (strain JMP 134 / LMG 1197) (Cupriavidus necator (strain JMP 134)): glmU (Q476S2)
- Cupriavidus taiwanensis (strain DSM 17343 / BCRC 17206 / CCUG 44338 / CIP 107171 / LMG 19424 / R1) (Ralstonia taiwanensis (strain LMG 19424)): glmU (B2AGH8)
- Cutibacterium acnes (strain DSM 16379 / KPA171202) (Propionibacterium acnes): glmU (Q6AAD3)
- Cyanothece sp. (strain PCC 7425 / ATCC 29141): glmU (B8HXB5)
- Dechloromonas aromatica (strain RCB): glmU (Q47JK2)
- Deinococcus geothermalis (strain DSM 11300 / CIP 105573 / AG-3a): glmU (Q1IWX3)
- Deinococcus radiodurans (strain ATCC 13939 / DSM 20539 / JCM 16871 / CCUG 27074 / LMG 4051 / NBRC 15346 / NCIMB 9279 / VKM B-1422 / R1): glmU (Q9RW61)
- Desulfitobacterium hafniense (strain DSM 10664 / DCB-2): glmU (B8FY55)
- Desulfitobacterium hafniense (strain Y51): glmU (Q251V1)
- Desulforamulus reducens (strain ATCC BAA-1160 / DSM 100696 / MI-1) (Desulfotomaculum reducens): glmU (A4J0P6)
- Desulforudis audaxviator (strain MP104C): glmU (B1I194)
- Desulfotalea psychrophila (strain LSv54 / DSM 12343): glmU (Q6AMF9)
- Dichelobacter nodosus (strain VCS1703A): glmU (A5EXL2)
- Dictyostelium discoideum (Social amoeba): uap1 (Q54GN5)
- Dinoroseobacter shibae (strain DSM 16493 / NCIMB 14021 / DFL 12): glmU (A8LIS2)
- Ectopseudomonas mendocina (strain ymp) (Pseudomonas mendocina): glmU (A4Y185)
- Edwardsiella ictaluri (strain 93-146): glmU (C5BF42)
- Encephalitozoon cuniculi (strain GB-M1) (Microsporidian parasite): UAP1 (Q8SQS1)
- Enterobacter sp. (strain 638): glmU (A4WGF8)
- Enterococcus faecalis (strain ATCC 700802 / V583): glmU (Q839U1)
- Erwinia tasmaniensis (strain DSM 17950 / CFBP 7177 / CIP 109463 / NCPPB 4357 / Et1/99): glmU (B2VCC9)
- Escherichia coli (strain 55989 / EAEC): glmU (B7L878)
- Escherichia coli (strain ATCC 8739 / DSM 1576 / NBRC 3972 / NCIMB 8545 / WDCM 00012 / Crooks): glmU (B1IX08)
- Escherichia coli (strain K12 / DH10B): glmU (B1X9V8)
- Escherichia coli (strain K12 / MC4100 / BW2952): glmU (C4ZZ08)
- Escherichia coli (strain K12): glmU (P0ACC7)
- Escherichia coli (strain SE11): glmU (B6I3W7)
- Escherichia coli (strain SMS-3-5 / SECEC): glmU (B1LL57)
- Escherichia coli (strain UTI89 / UPEC): glmU (Q1R4K5)
- Escherichia coli O127:H6 (strain E2348/69 / EPEC): glmU (B7UMJ5)
- Escherichia coli O139:H28 (strain E24377A / ETEC): glmU (A7ZTU1)
- Escherichia coli O157:H7: glmU (P0ACC8)
- Escherichia coli O157:H7 (strain EC4115 / EHEC): glmU (B5YXD4)
- Escherichia coli O17:K52:H18 (strain UMN026 / ExPEC): glmU (B7NF46)
- Escherichia coli O1:K1 / APEC: glmU (A1AHR2)
- Escherichia coli O45:K1 (strain S88 / ExPEC): glmU (B7MGF0)
- Escherichia coli O6:H1 (strain CFT073 / ATCC 700928 / UPEC): glmU (Q8FBT3)
- Escherichia coli O6:K15:H31 (strain 536 / UPEC): glmU (Q0TAX9)
- Escherichia coli O7:K1 (strain IAI39 / ExPEC): glmU (B7NR32)
- Escherichia coli O8 (strain IAI1): glmU (B7M586)
- Escherichia coli O81 (strain ED1a): glmU (B7N2G9)
- Escherichia coli O9:H4 (strain HS): glmU (A8A6J2)
- Escherichia fergusonii (strain ATCC 35469 / DSM 13698 / CCUG 18766 / IAM 14443 / JCM 21226 / LMG 7866 / NBRC 102419 / NCTC 12128 / CDC 0568-73): glmU (B7LK74)
- Exiguobacterium artemiae (strain DSM 17290 / CCUG 55495 / CIP 109462 / JCM 13490 / 255-15) (Exiguobacterium sibiricum): glmU (B1YGP5)
- Exiguobacterium sp. (strain ATCC BAA-1283 / AT1b): glmU (C4KZV1)
- Fervidobacterium nodosum (strain ATCC 35602 / DSM 5306 / Rt17-B1): glmU (A7HKM7)
- Francisella philomiragia subsp. philomiragia (strain ATCC 25017 / CCUG 19701 / FSC 153 / O#319-036): glmU (B0TZM4)
- Francisella tularensis subsp. holarctica (strain FTNF002-00 / FTA): glmU (A7NAF3)
- Francisella tularensis subsp. holarctica (strain LVS): glmU (Q2A4X7)
- Francisella tularensis subsp. holarctica (strain OSU18): glmU (Q0BN96)
- Francisella tularensis subsp. mediasiatica (strain FSC147): glmU (B2SFB5)
- Francisella tularensis subsp. novicida (strain ATCC 15482 / CCUG 33449 / U112): glmU (A0Q565)
- Francisella tularensis subsp. tularensis (strain FSC 198): glmU (Q14J62)
- Francisella tularensis subsp. tularensis (strain SCHU S4 / Schu 4): glmU (Q5NHR0)
- Francisella tularensis subsp. tularensis (strain WY96-3418): glmU (A4IZM7)
- Frankia casuarinae (strain DSM 45818 / CECT 9043 / HFP020203 / CcI3): glmU (Q2J5Y1)
- Fusobacterium nucleatum subsp. nucleatum (strain ATCC 25586 / DSM 15643 / BCRC 10681 / CIP 101130 / JCM 8532 / KCTC 2640 / LMG 13131 / VPI 4355): glmU (Q8RHM3)
- Geobacillus kaustophilus (strain HTA426): glmU (Q5L3V0)
- Geobacillus sp. (strain WCH70): glmU (C5D371)
- Geobacillus thermodenitrificans (strain NG80-2): glmU (A4IJC6)
- Geobacter metallireducens (strain ATCC 53774 / DSM 7210 / GS-15): glmU (Q39ZH2)
- Geobacter sulfurreducens (strain ATCC 51573 / DSM 12127 / PCA): glmU (Q74GH5)
- Geotalea daltonii (strain DSM 22248 / JCM 15807 / FRC-32) (Geobacter daltonii): glmU (B9M701)
- Geotalea uraniireducens (strain Rf4) (Geobacter uraniireducens): glmU (A5GDL4)
- Gillisella ampelina (strain ATCC BAA-846 / DSM 112012 / S4) (Agrobacterium vitis): glmU (B9JWC4)
- Glaesserella parasuis serovar 5 (strain SH0165) (Haemophilus parasuis): glmU (B8F3K4)
- Gloeobacter violaceus (strain ATCC 29082 / PCC 7421): glmU (Q7NNG8)
- Gloeothece citriformis (strain PCC 7424) (Cyanothece sp. (strain PCC 7424)): glmU (B7KIE0)
- Gluconacetobacter diazotrophicus (strain ATCC 49037 / DSM 5601 / CCUG 37298 / CIP 103539 / LMG 7603 / PAl5): glmU (A9HI46)
- Gluconobacter oxydans (strain 621H) (Gluconobacter suboxydans): glmU (Q5FUY6)
- Granulibacter bethesdensis (strain ATCC BAA-1260 / CGDNIH1): glmU (Q0BSR5)
- Haemophilus ducreyi (strain 35000HP / ATCC 700724): glmU (Q7VLE6)
- Haemophilus influenzae (strain 86-028NP): glmU (Q4QMS5)
- Haemophilus influenzae (strain ATCC 51907 / DSM 11121 / KW20 / Rd): glmU (P43889)
- Haemophilus influenzae (strain PittEE): glmU (A5UE94)
- Haemophilus influenzae (strain PittGG): glmU (A5UHD3)
- Hahella chejuensis (strain KCTC 2396): glmU (Q2S6P3)
- Halalkalibacterium halodurans (strain ATCC BAA-125 / DSM 18197 / FERM 7344 / JCM 9153 / C-125) (Bacillus halodurans): glmU (Q9KGJ6)
- Halorhodospira halophila (strain DSM 244 / SL1) (Ectothiorhodospira halophila (strain DSM 244 / SL1)): glmU (A1WZS9)
- Hamiltonella defensa subsp. Acyrthosiphon pisum (strain 5AT): glmU (C4K351)
- Helicobacter acinonychis (strain Sheeba): glmU (Q17XI1)
- Helicobacter hepaticus (strain ATCC 51449 / 3B1): glmU (Q7VIB6)
- Helicobacter pylori (strain ATCC 700392 / 26695) (Campylobacter pylori): glmU (O25393)
- Helicobacter pylori (strain HPAG1): glmU (Q1CTI8)
- Helicobacter pylori (strain J99 / ATCC 700824) (Campylobacter pylori J99): glmU (Q9ZLF6)
- Helicobacter pylori (strain P12): glmU (B6JLS1)
- Heliobacterium modesticaldum (strain ATCC 51547 / Ice1): glmU (B0TBA0)
- Herminiimonas arsenicoxydans: glmU (A4G9W6)
- Histophilus somni (strain 129Pt) (Haemophilus somnus): glmU (Q0I1G0)
- Histophilus somni (strain 2336) (Haemophilus somnus): glmU (B0UW09)
- Homo sapiens (Human): UAP1 (Q16222)
- Hydrogenobaculum sp. (strain Y04AAS1): glmU (B4U648)
- Hydrogenovibrio crunogenus (strain DSM 25203 / XCL-2) (Thiomicrospira crunogena): glmU (Q31DM2)
- Hyphomonas neptunium (strain ATCC 15444): glmU (Q0C4B0)
- Idiomarina loihiensis (strain ATCC BAA-735 / DSM 15497 / L2-TR): glmU (Q5QZH4)
- Jannaschia sp. (strain CCS1): glmU (Q28MG0)
- Janthinobacterium sp. (strain Marseille) (Minibacterium massiliensis): glmU (A6T3N4)
- Kineococcus radiotolerans (strain ATCC BAA-149 / DSM 14245 / SRS30216): glmU (A6W6V0)
- Klebsiella pneumoniae subsp. pneumoniae (strain ATCC 700721 / MGH 78578): glmU (A6TG34)
- Klebsiella variicola (strain 342) (Klebsiella pneumoniae): glmU (B5XZM7)
- Koribacter versatilis (strain Ellin345): glmU (Q1IQY5)
- Kosmotoga olearia (strain ATCC BAA-1733 / DSM 21960 / TBF 19.5.1): glmU (C5CFS2)
- Lactiplantibacillus plantarum (strain ATCC BAA-793 / NCIMB 8826 / WCFS1) (Lactobacillus plantarum): glmU (Q88Z86)
- Lactobacillus acidophilus (strain ATCC 700396 / NCK56 / N2 / NCFM): glmU (Q5FMG0)
- Lactobacillus delbrueckii subsp. bulgaricus (strain ATCC 11842 / DSM 20081 / BCRC 10696 / JCM 1002 / NBRC 13953 / NCIMB 11778 / NCTC 12712 / WDCM 00102 / Lb 14): glmU (Q1GBQ8)
- Lactobacillus delbrueckii subsp. bulgaricus (strain ATCC BAA-365 / Lb-18): glmU (Q04C57)
- Lactobacillus gasseri (strain ATCC 33323 / DSM 20243 / BCRC 14619 / CIP 102991 / JCM 1131 / KCTC 3163 / NCIMB 11718 / NCTC 13722 / AM63): glmU (Q046K2)
- Lactobacillus helveticus (strain DPC 4571): glmU (A8YX58)
- Lactobacillus johnsonii (strain CNCM I-12250 / La1 / NCC 533): glmU (Q74LH7)
- Lactococcus lactis subsp. cremoris (strain MG1363): glmU (A2RMV7)
- Lactococcus lactis subsp. cremoris (strain SK11): glmU (Q02WW6)
- Lactococcus lactis subsp. lactis (strain IL1403) (Streptococcus lactis): glmU (Q9CEF8)
- Latilactobacillus sakei subsp. sakei (strain 23K) (Lactobacillus sakei subsp. sakei): glmU (Q38V29)
- Lawsonia intracellularis (strain PHE/MN1-00): glmU (Q1MQ72)
- Legionella pneumophila (strain Corby): glmU (A5II48)
- Legionella pneumophila (strain Lens): glmU (Q5WST8)
- Legionella pneumophila (strain Paris): glmU (Q5X112)
- Legionella pneumophila subsp. pneumophila (strain Philadelphia 1 / ATCC 33152 / DSM 7513): glmU (Q5ZRK6)
- Leifsonia xyli subsp. xyli (strain CTCB07): glmU (Q6ADP6)
- Levilactobacillus brevis (strain ATCC 367 / BCRC 12310 / CIP 105137 / JCM 1170 / LMG 11437 / NCIMB 947 / NCTC 947) (Lactobacillus brevis): glmU (Q03T39)
- Ligilactobacillus salivarius (strain UCC118) (Lactobacillus salivarius): glmU (Q1WV55)
- Limosilactobacillus fermentum (strain NBRC 3956 / LMG 18251) (Lactobacillus fermentum): glmU (B2GFE2)
- Limosilactobacillus reuteri (strain DSM 20016) (Lactobacillus reuteri): glmU (A5VI16)
- Limosilactobacillus reuteri subsp. reuteri (strain JCM 1112) (Lactobacillus reuteri): glmU (B2G5J5)
- Listeria innocua serovar 6a (strain ATCC BAA-680 / CLIP 11262): glmU (Q92F69)
